PPARGC1A: innate immunity interactions
Curated in InnateDB. Organism: Homo sapiens.

- RELA physically associates with PPARGC1A (physical association). anti bait coimmunoprecipitation, myofibroblast cell, heart ventricle, PMID 20211864